Organism: Tolumonas auensis (strain DSM 9187 / NBRC 110442 / TA 4)

Sub-pathway: CTP from cytidine
Step 1 of 3: Uridine kinase, gene udk (Tola_1529), UniProt C4LEX3, EC 2.7.1.48
  uridine + ATP = UMP + ADP + H(+) [RHEA:16825]
  cytidine + ATP = CMP + ADP + H(+) [RHEA:24674]
  Location: Cytoplasm
  Evidence for the pathway: by sequence model

Pathway: CTP biosynthesis via salvage pathway (pyrimidine metabolism) in Tolumonas auensis (strain DSM 9187 / NBRC 110442 / TA 4).
